Automatic matches of the figure's words to Homo sapiens gene names (unchecked): AGT, AGA, MS4A6A, MS4A4A
Automatic matches of the figure's words to Mus musculus gene names (unchecked): Agt, Aga, Ms4a4a

Caption: Potential pathway for the relationship between MS4A6A SNPs, blood gene expression and Alzheimer’s disease phenotype. The relationship between MS4A6A IGAP SNP rs983392, blood gene expression, and Alzheimer’s disease phenotype are complex and possibly multifactorial. The rs983392 SNP constitutes an eQTL for MS4A6A, and also a proxy for a nonsynonymous exonic MS4A6A SNP rs7232. It is possible that the nonsynonymous SNP rs7232 is not, or is only partially responsible, for the eQTL phenomena, which may indicate parallel gene regulatory mechanism(s).Key: SNP, single nucleotide polymorphism, IGAP, International Genomics of Alzheimer’s Project, eQTL, expression quantitative trait locus
Paper: Translating Alzheimer’s disease-associated polymorphisms into functional candidates: a survey of IGAP genes and SNPs. Yuriko Katsumata, et al. Neurobiol Aging. ;74:135-146. PMC6331247, F2
Pathway figure: Pathway for the relationship between MS4A6A SNPs, blood gene expression and Alzheimer’s disease phenotype
